# Matrix metalloproteinase-20 (gene MMP20, UniProt O60882, HMDBP02615, locus 11q22.3); also called Enamel metalloproteinase, Enamelysin, MMP-20

Organism: Homo sapiens
EC: 3.4.24.-
Location: Secreted; extracellular space; extracellular matrix
General function: Involved in metalloendopeptidase activity
Specific function: Degrades amelogenin, the major protein component of the enamel matrix and two of the macromolecules characterizing the cartilage extracellular matrix:aggrecan and the cartilage oligomeric matrix protein (COMP). May play a central role in tooth enamel formation
Domains: Hemopexin (PF00045), Peptidase_M10 (PF00413), PG_binding_1 (PF01471)

## Associated metabolites
Calcium; Marimastat (PMID 10852638, 10669951)

## Gene Ontology
Component: extracellular region part; extracellular matrix
Function: binding; endopeptidase activity; metalloendopeptidase activity; metallopeptidase activity; metal ion binding; cation binding; transition metal ion binding; calcium ion binding; zinc ion binding; peptidase activity, acting on l-amino acid peptides; ion binding; hydrolase activity; catalytic activity; peptidase activity
Process: metabolic process; macromolecule metabolic process; protein metabolic process; proteolysis

## References
PMID 9398237, PMID 10922468, PMID 15744043